inositol-phosphoryl-P-ceramide (cpd16812) in ModelSEED biochemistry

Formed in:
- Ceramide II + 1-Phosphatidyl-myo-inositol <=> inositol-phosphoryl-P-ceramide (rxn12859)
Consumed in:
- GDP-mannose + inositol-phosphoryl-P-ceramide <=> GDP + mannose-inositol-P-P-ceramide (rxn12883)
- 1,2-Diacyl-sn-glycerol + inositol-phosphoryl-P-ceramide <=> Ceramide II + 1-phosphatidyl-P-myo-inositol (rxn13016)
- H2O + inositol-phosphoryl-P-ceramide <=> Inositol 3-phosphate + Ceramide II (rxn13018)